manganese chloride
Bos taurus, Comparative Toxicogenomics Database, MeSH C025340

Manganese chloride results in increased expression of mRNA:
- GAPDH (PMID 9486123)

Manganese chloride results in increased expression of protein:
- GAPDH (PMID 9486123)

Interactions in context:
- Nitroprusside inhibits the reaction [manganese chloride results in increased expression of GAPDH mRNA] (PMID 9486123)
- Nitroprusside inhibits the reaction [manganese chloride results in increased expression of GAPDH protein] (PMID 9486123)
- manganese chloride inhibits the reaction [Cadmium Chloride results in increased expression of MT1A mRNA] (PMID 39098044)
- manganese chloride inhibits the reaction [Cadmium Chloride results in increased expression of MT2A mRNA] (PMID 39098044)

Effects on cell and tissue processes:
- manganese chloride results in increased positive regulation of cellular response to hypoxia, in Arteries, Endothelial Cells, Cells, Cultured (PMID 9486123)
- Nitroprusside inhibits the reaction [manganese chloride results in increased positive regulation of cellular response to hypoxia], in Arteries, Endothelial Cells, Cells, Cultured (PMID 9486123)
- manganese chloride inhibits the reaction [[[Ditiocarb co-treated with 6-anilino-5,8-quinolinedione] results in decreased trans-synaptic signaling by nitric oxide] which results in decreased positive regulation of relaxation of muscle], in Penis, Muscles (PMID 9630350)
- manganese chloride inhibits the reaction [[Ditiocarb co-treated with 6-anilino-5,8-quinolinedione] results in decreased trans-synaptic signaling by nitric oxide], in Penis, Muscles (PMID 9630350)
